Rosiglitazone
Xenopus tropicalis, Comparative Toxicogenomics Database, MeSH D000077154

Rosiglitazone results in increased activity of protein:
- PPARG (PMID 27894914)
